MTRNR2L7 (MT-RNR2-like 7)
Signalling relations curated in SPIKE. Organism: Homo sapiens.

- Member of: Humanin (family)